RHEA:89483: chloroethane + H2O = ethanol + chloride + H(+)

Left side:
- chloroethane: CHEBI:47554; formula C2H5Cl, charge 0
- H2O [water]: CHEBI:15377; formula H2O, charge 0; SMILES O
Right side:
- ethanol: CHEBI:16236; formula C2H6O, charge 0; SMILES CCO
- chloride: CHEBI:17996; formula Cl, charge -1; SMILES [Cl-]
- H(+) [hydron]: CHEBI:15378; formula H, charge 1; SMILES [H+]
Status: approved, chemically balanced.
Specific form of: 1-haloalkane + H2O = a halide anion + a primary alcohol + H(+) (RHEA:19081)

Literature: PMID:4019411
